Organism: Aspergillus nidulans (strain FGSC A4 / ATCC 38163 / CBS 112.46 / NRRL 194 / M139) (Emericella nidulans)

Sub-pathway: L-histidine from 5-phospho-alpha-D-ribose 1-diphosphate
Step 5 of 9: Imidazole glycerol phosphate synthase hisHF, gene hisHF, UniProt Q9P4P9, EC 4.3.2.10, 3.5.1.2
  5-[(5-phospho-1-deoxy-D-ribulos-1-ylimino)methylamino]-1-(5-phospho-beta-D-ribosyl)imidazole-4-carboxamide + L-glutamine = D-erythro-1-(imidazol-4-yl)glycerol 3-phosphate + 5-amino-1-(5-phospho-beta-D-ribosyl)imidazole-4-carboxamide + L-glutamate + H(+) [RHEA:24793]
  L-glutamine + H2O = L-glutamate + NH4(+) [RHEA:15889]
  Function: IGPS catalyzes the conversion of PRFAR and glutamine to IGP, AICAR and glutamate. The glutaminase domain produces the ammonia necessary for the cyclase domain to produce IGP and AICAR from PRFAR. The ammonia is channeled to the active site of the cyclase domain.

Pathway: L-histidine biosynthesis (amino-acid biosynthesis) in Aspergillus nidulans (strain FGSC A4 / ATCC 38163 / CBS 112.46 / NRRL 194 / M139) (Emericella nidulans).
